Organism: Buchnera aphidicola subsp. Cinara cedri (strain Cc)

Member: Glucose-6-phosphate isomerase, gene pgi (BCc_372), UniProt Q056X6, EC 5.3.1.9
  alpha-D-glucose 6-phosphate = beta-D-fructose 6-phosphate [RHEA:11816]
  Location: Cytoplasm
  Evidence for the pathway: by sequence model
Member: Triosephosphate isomerase, gene tpiA (BCc_188), UniProt Q057N9, EC 5.3.1.1
  D-glyceraldehyde 3-phosphate = dihydroxyacetone phosphate [RHEA:18585]
  Location: Cytoplasm
  Evidence for the pathway: by sequence model

Pathway: gluconeogenesis (carbohydrate biosynthesis) in Buchnera aphidicola subsp. Cinara cedri (strain Cc).
